Arachidonic acid (AA) is liberated from the plasma membrane via phospholipase A2 (PLA2)
The Role of Eicosanoids in Gynecological Malignancies. Paige G. Smith, et al. Front Pharmacol. 2020;11:1233. PMC7479818, F1

Arachidonic acid (AA) is liberated from the plasma membrane via phospholipase A2 (PLA2). AA can be recycled by the Lands cycle, which is a reacylation/deacylation cycle, that serves to keep the concentration of free AA at a low level. AA is converted by cyclooxygenase 1 or 2 (COX-1/COX-2) to PGH2 which is then converted to PGE2, PGF2α, PGD2, PGI2, or TXA2 by prostaglandin specific synthases. PGE2 is exported out of the cell by multidrug resistance-associated protein four (MRP4) where it can bind to its receptors, the E series of prostaglandin receptors on the plasma membrane, EP1-4. Each of the G-protein-coupled- receptors signal through a different intracellular pathway: EP1 leads to elevation of intracellular calcium through Gαq, EP3, which exists in multiple isoforms, can lead to different responses with the majority acting to inhibit cAMP through Gαi as well as an increase in IP3/intracellular calcium; EP2 and EP4 cause stimulation of cyclic AMP (cAMP) production and protein kinase A (PKA) by sequential activation of Gαs and adenylate cyclase (AC); EP4 can also activate phosphoinositide-3-kinase (PI3K) through Gαi. PGE2 is imported back into the cell through prostaglandin transporter (PGT) where it can either be re-exported or inactivated by 15-hydroxyprostaglandin dehydrogenase (15-PGDH) to 15-keto-PGE2. 15-keto-PGE2 can signal through PPARγ. PGE2 can be converted to PGA2 through a dehydration reaction. PGD2 through a series of dehydrogenation reactions creates PGJ2, delta-12-prostaglandin J2 (d-12-PGJ2) and 15-deoxy-delta12,14-prostaglandin J2 (15-d-PGJ2). PGI2 can either signal through PPARδ intracellularly or exported via multidrug resistance protein (MRP) to signal through the IP receptor. TXA2 is exported out of the cell via MRP to signal through the TP receptor. PGF2α is exported out of the cell via MRP where it can signal via the FP receptor on the cell surface.

Text mining of the figure suggests these Mus musculus genes: Pgd, ac, Tl, ti
